Pathway: UMP biosynthesis via de novo pathway
Organism: Listeria monocytogenes serotype 4b (strain F2365)

Class: Pyrimidine metabolism

Sub-pathway: (S)-dihydroorotate from bicarbonate
Step 1 of 3: Carbamoyl phosphate synthase small chain, gene carA (LMOf2365_1864), UniProt Q71YI0, EC 6.3.5.5
  hydrogencarbonate + L-glutamine + 2 ATP + H2O = carbamoyl phosphate + L-glutamate + 2 ADP + phosphate + 2 H(+) [RHEA:18633]
  L-glutamine + H2O = L-glutamate + NH4(+) [RHEA:15889]
  Function: Small subunit of the glutamine-dependent carbamoyl phosphate synthetase (CPSase). CPSase catalyzes the formation of carbamoyl phosphate from the ammonia moiety of glutamine, carbonate, and phosphate donated by ATP, constituting the first step of 2 biosynthetic pathways, one leading to arginine and/or urea and the other to pyrimidine nucleotides. The small subunit (glutamine amidotransferase) binds and cleaves glutamine to supply the large subunit with the substrate ammonia.
  Evidence for the pathway: by sequence model
Step 1 of 3: Carbamoyl phosphate synthase large chain, gene carB (LMOf2365_1863), UniProt Q71YI1, EC 6.3.4.16, 6.3.5.5
  hydrogencarbonate + L-glutamine + 2 ATP + H2O = carbamoyl phosphate + L-glutamate + 2 ADP + phosphate + 2 H(+) [RHEA:18633]
  hydrogencarbonate + NH4(+) + 2 ATP = carbamoyl phosphate + 2 ADP + phosphate + 2 H(+) [RHEA:18029]
  Cofactors: Mg(2+), Mn(2+)
  Evidence for the pathway: by sequence model
Step 2 of 3: Aspartate carbamoyltransferase catalytic subunit, gene pyrB (LMOf2365_1866), UniProt Q71YH8, EC 2.1.3.2
  carbamoyl phosphate + L-aspartate = N-carbamoyl-L-aspartate + phosphate + H(+) [RHEA:20013]
  Function: Catalyzes the condensation of carbamoyl phosphate and aspartate to form carbamoyl aspartate and inorganic phosphate, the committed step in the de novo pyrimidine nucleotide biosynthesis pathway.
  Evidence for the pathway: by sequence model
Step 3 of 3: Dihydroorotase, gene pyrC (LMOf2365_1865), UniProt Q71YH9, EC 3.5.2.3
  (S)-dihydroorotate + H2O = N-carbamoyl-L-aspartate + H(+) [RHEA:24296]
  Cofactors: Zn(2+)
  Function: Catalyzes the reversible cyclization of carbamoyl aspartate to dihydroorotate.
  Evidence for the pathway: by sequence model

Sub-pathway: orotate from (S)-dihydroorotate (NAD(+) route)
Step 1 of 1: Dihydroorotate dehydrogenase B (NAD(+)), catalytic subunit, gene pyrD (LMOf2365_1861), UniProt Q71YI3, EC 1.3.1.14
  (S)-dihydroorotate + NAD(+) = orotate + NADH + H(+) [RHEA:13513]
  Cofactors: FMN
  Location: Cytoplasm
  Function: Catalyzes the conversion of dihydroorotate to orotate with NAD(+) as electron acceptor.
Step 1 of 1: Dihydroorotate dehydrogenase B (NAD(+)), electron transfer subunit, gene pyrK (LMOf2365_1862), UniProt Q71YI2
  Cofactors: [2Fe-2S] cluster, FAD
  Function: Responsible for channeling the electrons from the oxidation of dihydroorotate from the FMN redox center in the PyrD type B subunit to the ultimate electron acceptor NAD(+).
  Evidence for the pathway: by sequence model

Sub-pathway: UMP from orotate
Step 1 of 2: Orotate phosphoribosyltransferase, gene pyrE (LMOf2365_1859), UniProt Q71YI5, EC 2.4.2.10
  orotidine 5'-phosphate + diphosphate = orotate + 5-phospho-alpha-D-ribose 1-diphosphate [RHEA:10380]
  Cofactors: Mg(2+)
  Evidence for the pathway: by sequence model
Step 2 of 2: Orotidine 5'-phosphate decarboxylase, gene pyrF (LMOf2365_1860), UniProt Q71YI4, EC 4.1.1.23
  orotidine 5'-phosphate + H(+) = UMP + CO2 [RHEA:11596]
  Evidence for the pathway: by sequence model
